3-amino-4-(3-hexylphenylamino)-4-oxobutylphosphonic acid
Mus musculus, Comparative Toxicogenomics Database, MeSH C513113

Interactions in context:
- 3-amino-4-(3-hexylphenylamino)-4-oxobutylphosphonic acid inhibits the reaction [Fingolimod Hydrochloride results in increased expression of CCL2 protein] (PMID 23043544)
- [3-amino-4-(3-hexylphenylamino)-4-oxobutylphosphonic acid results in decreased activity of S1PR1 protein] which results in decreased susceptibility to cobaltous chloride (PMID 23043544)
- [3-amino-4-(3-hexylphenylamino)-4-oxobutylphosphonic acid results in decreased activity of S1PR1 protein] which results in decreased susceptibility to Fingolimod Hydrochloride (PMID 23043544)
- [3-amino-4-(3-hexylphenylamino)-4-oxobutylphosphonic acid results in decreased activity of S1PR1 protein] which results in decreased susceptibility to Oxygen deficiency (PMID 23043544)
